MNXR144770: cofactor assembly

Reaction: 8 (6S)-5,6,7,8-tetrahydrofolate + 8 siroheme + 8 S-adenosyl-L-methionine + 7 FMN + 7 FAD + 8 di-trans,octa-cis-undecaprenyl diphosphate + 8 pyridoxal 5'-phosphate + 8 thiamine diphosphate + 7 NADP(+) + 8 ubiquinone-2 + 8 CoA + 8 Heme + 7 NAD(+) = 61 generic cofactor molecule (mass)
Not balanced or not checked.
Compounds:
- (6S)-5,6,7,8-tetrahydrofolate (MNXM1103936; chebi:57453), C19H21N7O6, charge -2, SMILES NC1=NC2=C(N[C@@H](CNC3=CC=C(C(=O)N[C@@H](CCC(=O)[O-])C(=O)[O-])C=C3)CN2)C(=O)N1
- siroheme (MNXM1104857; chebi:60052), C42H36FeN4O16, charge -8, SMILES C[C@@]1(CC(=O)[O-])C2=CC3=[N+]4C(=CC5=C(CCC(=O)[O-])C(CC(=O)[O-])=C6C=C7[C@@H](CCC(=O)[O-])[C@](C)(CC(=O)[O-])C8=[N+]7[Fe-2]4(N2C(=C8)[C@H]1CCC(=O)[O-])N56)C(CCC(=O)[O-])=C3CC(=O)[O-]
- S-adenosyl-L-methionine (MNXM1363767; chebi:59789), C15H23N6O5S, charge 1, SMILES C[S+](CC[C@H]([NH3+])C(=O)[O-])C[C@H]1O[C@@H](N2C=NC3=C2N=CN=C3N)[C@H](O)[C@@H]1O
- FMN (MNXM1364147; chebi:17621), C17H21N4O9P, charge 0, SMILES CC1=C(C)C=C2C(=C1)N=C1C(=O)NC(=O)N=C1N2C[C@H](O)[C@H](O)[C@H](O)COP(=O)(O)O
- FAD (MNXM1364149; chebi:57692), C27H33N9O15P2, charge 0, SMILES CC1=CC2=C(C=C1C)N(C[C@H](O)[C@H](O)[C@H](O)COP(=O)(O)OP(=O)(O)OC[C@H]1O[C@@H](N3C=NC4=C3N=CN=C4N)[C@H](O)[C@@H]1O)C1=NC(=O)NC(=O)C1=N2
- di-trans,octa-cis-undecaprenyl diphosphate (MNXM1364683; chebi:58405), C55H89O7P2, charge -3, SMILES CC(C)=CCC/C(C)=C/CC/C(C)=C/CC/C(C)=C\CC/C(C)=C\CC/C(C)=C\CC/C(C)=C\CC/C(C)=C\CC/C(C)=C\CC/C(C)=C\CC/C(C)=C\COP(=O)([O-])OP(=O)([O-])[O-]
- pyridoxal 5'-phosphate (MNXM161; chebi:597326), C8H8NO6P, charge -2, SMILES CC1=C(O)C(C=O)=C(COP(=O)([O-])[O-])C=N1
- thiamine diphosphate (MNXM256; chebi:58937), C12H16N4O7P2S, charge -2, SMILES CC1=NC(N)=C(C[N+]2=CSC(CCOP(=O)([O-])OP(=O)([O-])[O-])=C2C)C=N1
- NADP(+) (MNXM5; chebi:58349), C21H25N7O17P3, charge -3, SMILES NC(=O)C1=CC=C[N+]([C@@H]2O[C@H](COP(=O)([O-])OP(=O)([O-])OC[C@H]3O[C@@H](N4C=NC5=C4N=CN=C5N)[C@H](OP(=O)([O-])[O-])[C@@H]3O)[C@@H](O)[C@H]2O)=C1
- ubiquinone-2 (MNXM723089; chebi:46372), C19H26O4, charge 0, SMILES COC1=C(OC)C(=O)C(C/C=C(\C)CCC=C(C)C)=C(C)C1=O
- CoA (MNXM727276; chebi:57287), C21H32N7O16P3S, charge -4, SMILES CC(C)(COP(=O)([O-])OP(=O)([O-])OC[C@H]1O[C@@H](N2C=NC3=C2N=CN=C3N)[C@H](O)[C@@H]1OP(=O)([O-])[O-])[C@@H](O)C(=O)NCCC(=O)NCCS
- Heme (MNXM78362; seedM:cpd00028), C34H30FeN4O4, charge -2, SMILES C=CC1=C(C)C2=N/C1=C\C1=C(C)C(CCC(=O)[O-])=C3/C=C4\N=C(/C=C5/C(C)=C(C=C)/C(=C/2)N5[Fe]N13)C(C)=C4CCC(=O)[O-]
- NAD(+) (MNXM8; chebi:57540), C21H26N7O14P2, charge -1, SMILES NC(=O)C1=CC=C[N+]([C@@H]2O[C@H](COP(=O)([O-])OP(=O)([O-])OC[C@H]3O[C@@H](N4C=NC5=C4N=CN=C5N)[C@H](O)[C@@H]3O)[C@@H](O)[C@H]2O)=C1
- generic cofactor molecule (mass) (MNXM7372; seedM:cpd16653)

The same reaction in each source database:
- ModelSEED rxn12214 (cofactor assembly): 0.07 NAD + 0.07 NADP + 0.08 CoA + 0.07 FAD + 0.08 Pyridoxal phosphate + 0.08 S-Adenosyl-L-methionine + 0.08 Heme + 0.07 FMN + 0.08 TPP + 0.08 Tetrahydrofolate + 0.08 Siroheme + 0.08 Bactoprenyl diphosphate + 0.08 Q = 0.61 generic cofactor molecule (mass)
